Reaction: pheophorbide a + H2O = CO2 + H(+) + methanol + pyropheophorbide a
Mass and charge balanced.
Compounds:
- pheophorbide a (MNXM1364548; chebi:38257), C35H36N4O5, charge 0, SMILES C=CC1=C(C)/C2=C/C3=N/C(=C4\C5=C(C(=O)[C@@H]4C(=O)OC)C(C)=C(/C=C4\N=C(/C=C/1N2)C(C)=C4CC)N5)[C@@H](CCC(=O)O)[C@@H]3C
- H2O (WATER; mnx:WATER), H2O, charge 0, SMILES [H]O[H]
- CO2 (MNXM13; chebi:16526), CO2, charge 0, SMILES O=C=O
- H(+) (MNXM1; mnx:PROTON), H, charge 1, SMILES [H+]
- methanol (MNXM729799; chebi:17790), CH4O, charge 0, SMILES [H]OC([H])([H])[H]
- pyropheophorbide a (MNXM733061; chebi:58742), C33H33N4O3, charge -1, SMILES C=CC1=C(C)/C2=C/C3=N/C(=C4/CC(=O)C5=C4NC(=C5C)/C=C4\N=C(/C=C/1N2)C(C)=C4CC)[C@@H](CCC(=O)[O-])[C@@H]3C

The same reaction in each source database:
- KEGG: Pheophorbide a + H2O <=> Pyropheophorbide a + Methanol + CO2

Names: pheophorbide-a hydrolase (decarboxylating); pheophorbidase
EC numbers: 3.1.1.82 (pheophorbidase)
Source identifiers: KEGG R08974
MetaNetX MNXR198762
